A drug

## Properties
* Formula: C21H23ClFNO2. C3H6O3
* Exact mass: 465.1718
* Mol weight: 465.94

## Efficacy
* Antipsychotic, Neuroleptic, Dopamine D2 receptor antagonist

## Diseases
* Schizophrenia
* Tourette's disorder

## Targets
* DRD2

## Pathways of the targets
* Neuroactive ligand-receptor interaction (hsa04080)
* Dopaminergic synapse (hsa04728)

## Metabolism
* Enzyme: CYP2D6, CYP3A4

## Class
* Neuropsychiatric agent
* DG01478  Dopamine antagonist
* DG01474  Dopamine D2-receptor antagonist
* DG03200  Antipsychotic agent
* DG01940  Butyrophenone derivative
* Metabolizing enzyme substrate
* DG01644  CYP2D6 substrate
* DG01633  CYP3A/CYP3A4 substrate
* DG02913  CYP3A4 substrate

The drug described above: Haloperidol lactate
KEGG drug D08035
Also called: Haldol (TN)

## Products
* HALOPERIDOL (Cardinal Health 107), HALOPERIDOL (Fresenius Kabi USA), HALOPERIDOL (HF Acquisition Co LLC), HALOPERIDOL (Hikma Pharmaceuticals USA), HALOPERIDOL (Hikma Pharmaceuticals USA), HALOPERIDOL (Lannett Company), HALOPERIDOL (PAI Holdings), HALOPERIDOL (REMEDYREPACK), HALOPERIDOL LACTATE (Cardinal Health 107), HALOPERIDOL LACTATE (Henry Schein), HALOPERIDOL LACTATE (Mylan Institutional LLC), HALOPERIDOL LACTATE (REMEDYREPACK)

## Classification
* Anatomical Therapeutic Chemical (ATC) classification > N NERVOUS SYSTEM > N05 PSYCHOLEPTICS > N05A ANTIPSYCHOTICS > N05AD Butyrophenone derivatives > N05AD01 Haloperidol
* USP drug classification > Antipsychotics > 1st Generation/Typical > Haloperidol
* Drug groups > Neuropsychiatric agent > DG01478  Dopamine antagonist > DG01474  Dopamine D2-receptor antagonist > DG00885  Haloperidol
* Drug groups > Neuropsychiatric agent > DG03200  Antipsychotic agent > DG01940  Butyrophenone derivative > DG00885  Haloperidol
* Drug groups > Metabolizing enzyme substrate > DG01644  CYP2D6 substrate > DG00885  Haloperidol
* Drug groups > Metabolizing enzyme substrate > DG01633  CYP3A/CYP3A4 substrate > DG02913  CYP3A4 substrate > DG00885  Haloperidol
* Target-based classification of drugs > G Protein-coupled receptors > Rhodopsin family > Dopamine > DRD2
* Drug metabolizing enzymes and transporters [br08309.html] > Drug metabolizing enzymes

## Comment
* Butyrophenone derivative
* ATC code: N05AD01
* Chemical structure group: DG00885
* Product (DG00885): D00136<JP/US> D01898<JP/US> D08035<US>

## Cross-references
* CAS: 53515-91-6
* PubChem: 96024728
* LigandBox: D08035
* J-GLOBAL: J581.143K
